Schematic diagram to show that knockdown of Akt1 leads to upregulation of Akt2 in response to oxidative stress and its regulation of oxidative-stress-induced apoptosis through three pathways
Knockdown of Akt1 Promotes Akt2 Upregulation and Resistance to Oxidative-Stress-Induced Apoptosis Through Control of Multiple Signaling Pathways. Lan Zhang, et al. Antioxid Redox Signal. 2011 Jul 1;15(1):1-17. PMC3110099, FIG. 14

Schematic diagram to show that knockdown of Akt1 leads to upregulation of Akt2 in response to oxidative stress and its regulation of oxidative-stress-induced apoptosis through three pathways. Under Akt1 knockdown, oxidative stress induces upregulation of Akt2, which contributes to upregulation of the total Akt activity. As a result of the increased Akt activity, the MDM2-p53-Bak pathway was attenuated, the GSK-3β-MCL-1 pathway was enhanced, and the FOXO3A-Bim pathway was almost blocked. Together, these lead to enhanced resistance against oxidative-stress-induced apoptosis.

Candidate Homo sapiens genes, from OCR of the figure and alias matching: AKT1, AKT2, GSK3B, MDM2
